VGLL4: pathway-derived functional interactions
Reactome functional interaction network. Organism: Homo sapiens.

VGLL4 is acted on by [expression control] ESR1, FOS.